Caption: Differential regulation of host metabolic pathway by C. albicans: Left panel: In response to C. albicans β-glucans, primarily exposed on yeast form, host cell responds by enhancing glycolysis, OXPHOS, and glutamine metabolism. This metabolic shift triggers anti-fungal responses by supporting ROS production and cytokine response. Enhanced glycolysis results in elevated lactate levels, which limits β -glucans expression and drives glycolysis in C. albicans, depleting glucose from extracellular milieu. Right panel: Reduced exposure of β -glucans on hyphae form of C. albicans fails to activate glycolysis and the pentose phosphate pathway, leading to reduced mitochondrial ROS production and cytokine response. This setting favors C. albicans survival
Paper: Influence of cell bioenergetics on host-pathogen interaction in the lung. Gaurav Kumar Lohia, et al. Front Immunol. 2025;16(NA). PMC12003392, F4
Pathway figure: Differential regulation of host metabolic pathway by C
